MNXR184955: reaction in the MetaNetX namespace

Reaction: EF-P-lysyl-hydroxylysine + NADP(+) + H2O = BCCP-monomers + O2 + NADPH
Not balanced or not checked.
Compounds:
- EF-P-lysyl-hydroxylysine (MNXM1091365; seedM:cpd36097), C12H27N4O3*2, charge 3, SMILES [*][NH2+][C@@H](CCC(O)NC(=O)C[C@H]([NH3+])CCC[NH3+])CC([*])=O
- NADP(+) (MNXM5; chebi:58349), C21H25N7O17P3, charge -3, SMILES NC(=O)C1=CC=C[N+]([C@@H]2O[C@H](COP(=O)([O-])OP(=O)([O-])OC[C@H]3O[C@@H](N4C=NC5=C4N=CN=C5N)[C@H](OP(=O)([O-])[O-])[C@@H]3O)[C@@H](O)[C@H]2O)=C1
- H2O (WATER; mnx:WATER), H2O, charge 0, SMILES [H]O[H]
- BCCP-monomers (MNXM16230; seedM:cpd22422), C6H14N2O*2, charge 2, SMILES [*][NH2+][C@@H](CCCC[NH3+])C([*])=O
- O2 (MNXM735438; chebi:15379), O2, charge 0, SMILES O=O
- NADPH (MNXM738702; chebi:57783), C21H26N7O17P3, charge -4, SMILES NC(=O)C1=CN([C@@H]2O[C@H](COP(=O)([O-])OP(=O)([O-])OC[C@H]3O[C@@H](N4C=NC5=C4N=CN=C5N)[C@H](OP(=O)([O-])[O-])[C@@H]3O)[C@@H](O)[C@H]2O)C=CC1

The same reaction in each source database:
- ModelSEED rxn43085: NADPH + O2 + H+ + BCCP-monomers = H2O + NADP + EF-P-lysyl-hydroxylysine
